MNXR137758: HHQ synthesis

Reaction: 2-heptyl-4(1H)-quinolone (MNXM1364574) + CO2 (MNXM13) + ACP (MNXM740696) + H2O (WATER) = anthranilate (MNXM188) + 3-oxodecanoyl-acp (MNXM728595)
Not balanced or not checked.

The same reaction in each source database:
- ModelSEED rxn13841 (HHQ synthesis; HHQs): H+ + Anthranilate + 3-oxodecanoyl-acp = H2O + CO2 + ACP + 2-heptyl-4-quinolone
